Carnitine palmitoyltransferase 1B isoform a variant (UniProt Q53FV7, HMDBP11010)

Organism: Homo sapiens
Type: enzyme
General function: Involved in acyltransferase activity
Domains: Carn_acyltransf (PF00755)

Associated metabolites
Tridecanoic acid; Myristic acid; Palmitic acid; Heptadecanoyl CoA; Stearic acid; Arachidonic acid; Arachidic acid; Heptadecanoic acid; Pentadecanoic acid

Gene Ontology
Function: acyltransferase activity; transferase activity, transferring acyl groups other than amino-acyl groups; transferase activity, transferring acyl groups; transferase activity; catalytic activity

References
PMID 8125298, PMID 9373149